MNXR180019: UDP-glucose:hydroquinone-O-b-D-glucosyltransferase

Reaction: GDP (MNXM1103285) + (GlcNAc)4(LFuc)1(Man)3(Asn)1 (MNXM174087) = GDP-L-fucose (MNXM1106004) + (GlcNAc)4(Man)3(Asn)1 (MNXM728828)
Not balanced or not checked.
EC numbers: 2.4.1.214 (glycoprotein 3-alpha-L-fucosyltransferase)

The same reaction in each source database:
- ModelSEED rxn31713 (UDP-glucose:hydroquinone-O-b-D-glucosyltransferase; R06015_c): GDP-L-fucose + (GlcNAc)4(Man)3(Asn)1 = GDP + (GlcNAc)4(LFuc)1(Man)3(Asn)1
- ModelSEED rxn39578: GDP-L-fucose + (GlcNAc)4(Man)3(Asn)1 = GDP + (GlcNAc)4(LFuc)1(Man)3(Asn)1
